Automatic matches of the figure's words to Drosophila melanogaster gene names (unchecked): per, tim, sg, cyc, Clk, Rnb

Caption: A model for the role of RNB in the s-LNv master pacemaker neurons. In the s-LNvs, UNF and E75 cooperatively enhance the transcription of per. UNF also binds to the Rnb gene and promotes its expression. RNB interacts with the molecular clock feedback loops to reinforce molecular oscillations and output rhythms. The role of RNB might be mediated by some of the molecular clock components (*) that are also involved in the Wnt/Wingless signaling pathway.
Paper: A Screening of UNF Targets Identifies Rnb, a Novel Regulator of Drosophila Circadian Rhythms. Anatoly Kozlov, et al. J Neurosci. 2017 Jul 12;37(28):6673-6685. PMC6445983, F5
Pathway figure: A model for the role of RNB in the s-LNv master pacemaker neurons
